Pyridoxal 5'-phosphate salvage in Baumannia cicadellinicola subsp. Homalodisca coagulata

Class: Cofactor metabolism

Sub-pathway: pyridoxal 5'-phosphate from pyridoxamine 5'-phosphate
Step 1 of 1: Pyridoxine/pyridoxamine 5'-phosphate oxidase, gene pdxH (BCI_0082), UniProt Q1LU04, EC 1.4.3.5
  pyridoxamine 5'-phosphate + O2 + H2O = pyridoxal 5'-phosphate + H2O2 + NH4(+) [RHEA:15817]
  pyridoxine 5'-phosphate + O2 = pyridoxal 5'-phosphate + H2O2 [RHEA:15149]
  Cofactors: FMN
  Function: Catalyzes the oxidation of either pyridoxine 5'-phosphate (PNP) or pyridoxamine 5'-phosphate (PMP) into pyridoxal 5'-phosphate (PLP).
  Evidence for the pathway: by sequence model

Sub-pathway: pyridoxal 5'-phosphate from pyridoxine 5'-phosphate
Step 1 of 1: Pyridoxine/pyridoxamine 5'-phosphate oxidase, gene pdxH (BCI_0082), UniProt Q1LU04, EC 1.4.3.5
  pyridoxamine 5'-phosphate + O2 + H2O = pyridoxal 5'-phosphate + H2O2 + NH4(+) [RHEA:15817]
  pyridoxine 5'-phosphate + O2 = pyridoxal 5'-phosphate + H2O2 [RHEA:15149]
  Cofactors: FMN
  Function: Catalyzes the oxidation of either pyridoxine 5'-phosphate (PNP) or pyridoxamine 5'-phosphate (PMP) into pyridoxal 5'-phosphate (PLP).
  Evidence for the pathway: by sequence model
